E3 ubiquitin ligase: DDB1 (damage specific DNA binding protein 1)
Species: Homo sapiens
Database: UbiBrowser, known E3 ligase substrates
Description: E3 family: DCAF

Substrates (5):
- CCNK (cyclin K): PMID 32494016
- COPS5 (COP9 signalosome subunit 5): PMID 23357576
- NR5A2 (nuclear receptor subfamily 5 group A member 2): PMID 30923324
- TP73 (tumor protein p73): The Cul4A-DDB1 E3 ubiquitin ligase complex represses p73 transcriptional activity; PMID 23085759
- WIPI2 (WD repeat domain, phosphoinositide interacting 2): nocodazole treatment markedly elevated the K48 poly-ubiquitination of WIPI2 (Figure 6A and S6A), which was significantly attenuated by treatment of MLN4924. Here we show that WIPI2/ATG18B (WD repeat domain, phosphoinositide interacting 2), an autophagy-related (ATG) protein that plays a critical role in autophagosome biogenesis, is a direct substrate of CUL4-RING ubiquitin ligases (CRL4s).; PMID 30898011
